Variant: NEPH1 mutation
KEGG variant 55243v1, Homo sapiens
Type: Loss of function
Gene: KIRREL1  kirre like nephrin family adhesion molecule 1

Variations
* mutations; OmimVar: 607428

Networks
* IgSF CAM signaling (nt06546)

Diseases
* Nephrotic syndrome (H01657)

References
* Solanki AK et al. Mutations in KIRREL1, a slit diaphragm component, cause steroid-resistant nephrotic syndrome. Kidney Int 96:883-889 (2019) doi:10.1016/j.kint.2019.06.016
